1-(2 (diphenylmethoxy)ethyl)-4-(3-phenylpropyl)piperazine
Mus musculus, Comparative Toxicogenomics Database, MeSH C044630

1-(2 (diphenylmethoxy)ethyl)-4-(3-phenylpropyl)piperazine binds to protein:
- Slc6a3 (PMID 11226678)

Interactions in context:
- NR3C1 protein inhibits the reaction [1-(2 (diphenylmethoxy)ethyl)-4-(3-phenylpropyl)piperazine binds to SLC6A3 protein] (PMID 11226678)
- 1-(2 (diphenylmethoxy)ethyl)-4-(3-phenylpropyl)piperazine inhibits the reaction [Dextroamphetamine results in increased activity of SLC6A3 protein] (PMID 12716422)

Effects on cell and tissue processes:
- 1-(2 (diphenylmethoxy)ethyl)-4-(3-phenylpropyl)piperazine inhibits the reaction [1-Methyl-4-phenyl-1,2,3,6-tetrahydropyridine results in increased positive regulation of cell death], in Brain, Neurons (PMID 1933335)
